tnr (ZFIN:ZDB-GENE-030804-1)
GO-CAM causal activity model. Organism: Danio rerio.

Annotated activities:
- tnr acts causally upstream of or within axon guidance [direct assay: PMID 15234343]